Sodium-coupled neutral amino acid transporter (Sodium-coupled neutral amino acid transporter 4, SLC38A4, UniProt Q969I6)

Organism: Homo sapiens

Function:
Sodium-dependent amino acid transporter. Mediates electrogenic symport of neutral amino acids and sodium ions. Has a broad specificity, with a preference for Ala, followed by His, Cys, Asn, Ser, Gly, Val, Thr, Gln and Met. May mediate sodium- independent transport of cationic amino acids, such as Arg and Lys. Amino acid uptake is pH-dependent, with low transport activities at pH 6.5, intermediate at pH 7.0 and highest between pH 7.5 and 8.5

Transport:
L-Alanine: Blood Vessel => Liver, Hepatocyte, Cytosol; transporter in Liver, Hepatocyte, Cell Membrane